MNXR113586: (-)-secoisolariciresinol:NADP+ oxidoreductase

Reaction: H(+) + (+)-lariciresinol + NADPH = NADP(+) + (-)-secoisolariciresinol
Mass and charge balanced.
EC numbers: 1.23.1.2 ((+)-lariciresinol reductase); 4.2.99.-

The same reaction in each source database:
- KEGG R10226 ((-)-secoisolariciresinol:NADP+ oxidoreductase): Secoisolariciresinol + NADP+ <=> Lariciresinol + NADPH + H+
- MetaCyc RXN-8679: (-)-secoisolariciresinol + NADP+ <= (+)-lariciresinol + NADPH + H+
- Rhea 34423: (-)-secoisolariciresinol + NADP(+) = (+)-lariciresinol + NADPH + H(+)
- ModelSEED rxn25064 ((+)-lariciresinol lyase; RXN-8679.c): NADPH + H+ + (+)-lariciresinol = NADP + Secoisolariciresinol
